RHEA:66104: 3-(4-hydroxyphenyl)pyruvate + L-kynurenine = 4-(2-aminophenyl)-2,4-dioxobutanoate + L-tyrosine

Left side:
- 3-(4-hydroxyphenyl)pyruvate: CHEBI:36242; formula C9H7O4, charge -1; SMILES O=C([O-])C(=O)Cc1ccc(O)cc1
- L-kynurenine [L-kynurenine zwitterion]: CHEBI:57959; formula C10H12N2O3, charge 0; SMILES Nc1ccccc1C(=O)C[C@H]([NH3+])C(=O)[O-]
Right side:
- 4-(2-aminophenyl)-2,4-dioxobutanoate: CHEBI:58147; formula C10H8NO4, charge -1; SMILES Nc1ccccc1C(=O)CC(=O)C(=O)[O-]
- L-tyrosine [L-tyrosine zwitterion]: CHEBI:58315; formula C9H11NO3, charge 0; SMILES [NH3+][C@@H](Cc1ccc(O)cc1)C(=O)[O-]
Reaction SMILES (left to right): O=C([O-])C(=O)CC1=CC=C(O)C=C1.NC1=CC=CC=C1C(=O)C[C@H]([NH3+])C(=O)[O-]>>NC1=C(C(=O)CC(=O)C(=O)[O-])C=CC=C1.[NH3+][C@@H](CC1=CC=C(O)C=C1)C(=O)[O-]
Status: approved, chemically balanced.
Comment: RHEA:66104 part of RHEA:66100

Literature: PMID:15556614
